A KEGG ortholog group

[Pathways]
- ABC transporters (map02010)

[Functional classification]
- KEGG Orthology (KO) > Brite Hierarchies > Protein families: signaling and cellular processes > Transporters
- Transporters > ABC transporters, prokaryotic type > Saccharide, polyol, and lipid transporters > Oligogalacturonide transporter

Name of this ortholog: oligogalacturonide transport system ATP-binding protein
KEGG ortholog K10195
Symbol: togA

[Cross-references]
- COG: COG3839
- TC: 3.A.1.1.11

[References]
- Schneider E. ABC transporters catalyzing carbohydrate uptake. Res Microbiol 152:303-10 (2001) doi:10.1016/S0923-2508(01)01201-3
- Hugouvieux-Cotte-Pattat N and Reverchon S. Two transporters, TogT and TogMNAB, are responsible for oligogalacturonide uptake in Erwinia chrysanthemi 3937. Mol Microbiol 41:1125-32 (2001) doi:10.1046/j.1365-2958.2001.02565.x
